# Streptokinase (PW124635)

Organism: Homo sapiens
Category: Drug Action

## Summary
Streptokinase is a purified, sterile bacterial protein that functions as a recombinant tissue plasminogen activator. It is administered intravenously and used to treat conditions caused by arterial blood clots such as acute ischemic stroke, acute myocardial infarction, acute massive pulmonary embolism and blocked central venous access devices. It targets plasminogen in blood vessels where these clots occur. The clotting process consists of two pathways, intrinsic and extrinsic, which converge to create stable fibrin which traps platelets and forms a hemostatic plug. The intrinsic pathway is activated by trauma inside the vasculature system, when there is exposed endothelial collagen. Endothelial collagen only becomes exposed when there is damage. The pathway starts with plasma kallikrein activating factor XII. The activated factor XIIa activates factor XI. Factor IX is then activated by factor XIa. Thrombin activates factor VIII and a Calicum-phospholipid-XIIa-VIIIa complex forms. This complex then activates factor X, the merging point of the two pathways. The extrinsic pathway is activated when external trauma causes blood to escape the vasculature system. Activation occurs through tissue factor released by endothelial cells after external damage. The tissue factor is a cellular receptor for factor VII. In the presence of calcium, the active site transitions and a TF-VIIa complex is formed. This complex aids in activation of factors IX and X. Factor V is activated by thrombin in the presence of calcium, then the activated factor Xa, in the presence of phospholipid, calcium and factor Va can convert prothrombin to thrombin. The extrinsic pathway occurs first, producing a small amount of thrombin, which then acts as a positive feedback on several components to increase the thrombin production. Thrombin converts fibrinogen to a loose, unstable fibrin and also activates factor XIII. Factors XIIIa strengthens the fibrin-fibrin and forms a stable, mesh fibrin which is essential for clot formation. The blood clot can be broken down by the enzyme plasmin. Plasmin is formed from plasminogen by tissue plasminogen activator. Streptokinase acts as a tissue plasminogen activator. It binds to clots with fibrin where it causes hydrolysis of the arginine-valine bond in plasminogen, aiding its conversion to plasmin. The plasmin degrades the stable fibrin and causes lysis of the clot. The activity of Streptokinase depends on the presence of fibrin. Only small amounts of plasmin is formed from plasminogen when there is no fibrin.

## Proteins
Plasma kallikrein (KLKB1, P03952); Coagulation factor XII (F12, P00748); Collagen alpha-1(I) chain (COL1A1, P02452); Coagulation factor VII (F7, P08709); Tissue factor (F3, P13726); Coagulation factor XIII A chain (F13A1, P00488); Coagulation factor XIII B chain (F13B, P05160); Coagulation factor XI (F11, P03951); Coagulation factor IX (F9, P00740); Prothrombin (F2, P00734); Coagulation factor VIII (F8, P00451); Coagulation factor V (F5, P12259); Coagulation factor X (F10, P00742); Fibrinogen alpha chain (FGA, P02671); Fibrinogen beta chain (FGB, P02675); Fibrinogen gamma chain (FGG, P02679); Tissue-type plasminogen activator (PLAT, P00750); Plasminogen (PLG, P00747)

## Compounds and other labels in the diagram
Calcium; Cortexolone

## References
PMID 4051121